MNXR181350: alcohol dehydrogenase [NAD(P)+]

Reaction: NADH (MNXM10) + decanal (MNXM7260) = (1R,2S,4R)-borneol (MNXM733357) + NAD(+) (MNXM8)
Not balanced or not checked.
Compounds:
- NADH (MNXM10; chebi:57945), C21H27N7O14P2, charge -2, SMILES NC(=O)C1=CN([C@@H]2O[C@H](COP(=O)([O-])OP(=O)([O-])OC[C@H]3O[C@@H](N4C=NC5=C4N=CN=C5N)[C@H](O)[C@@H]3O)[C@@H](O)[C@H]2O)C=CC1
- decanal (MNXM7260; chebi:31457), C10H20O, charge 0, SMILES CCCCCCCCCC=O
- (1R,2S,4R)-borneol (MNXM733357; chebi:15393), C10H18O, charge 0, SMILES CC1(C)[C@@H]2CC[C@@]1(C)[C@@H](O)C2
- NAD(+) (MNXM8; chebi:57540), C21H26N7O14P2, charge -1, SMILES NC(=O)C1=CC=C[N+]([C@@H]2O[C@H](COP(=O)([O-])OP(=O)([O-])OC[C@H]3O[C@@H](N4C=NC5=C4N=CN=C5N)[C@H](O)[C@@H]3O)[C@@H](O)[C@H]2O)=C1
EC numbers: 1.1.1.71 (alcohol dehydrogenase [NAD(P)(+)])

The same reaction in each source database:
- ModelSEED rxn36015 (alcohol dehydrogenase [NAD(P)+]; ALCOHOL-DEHYDROGENASE-NADP+-RXN.c.metaexp.CPD-1903_CPD-8490_NAD_NADH; alcohol dehydrogenase [NAD(P)]; alcohol:NAD(P)+ oxidoreductase; aldehyde reductase (NADPH/NADH); retinal reductase): NAD + 3 H+ + d-Borneol = NADH + Decanal
